Organism: Homo sapiens
Source: DisGeNet, disease

Members (25):
- ACVR1, AR, BRAF, DLL3, ESR1, ESR2, FGFR1, HEY1, HEY2, HGF, HIF1A, KIAA1549, KRAS, LATS1, LATS2, MET, MMP3, MMP9, NCOA3, NDRG1, NF1, NOTCH1, NOTCH2, NTRK2, PTPN11

Category: Diffuse Astrocytoma